Relations of Homo sapiens MIR3942 in Comparative Toxicogenomics Database, through Pathway Commons

MIR3942 is affected by sodium arsenite [PMID 34032870].